RHEA:33243: homomethionine N-monooxygenase

Enzyme classification: EC 1.14.14.42, homomethionine N-monooxygenase
Equation: L-tetrahomomethionine + 2 reduced [NADPH--hemoprotein reductase] + 2 O2 = (E)-7-(methylsulfanyl)heptanal oxime + 2 oxidized [NADPH--hemoprotein reductase] + CO2 + 3 H2O + 2 H(+)
Left side:
- L-tetrahomomethionine [L-tetrahomomethionine zwitterion]: CHEBI:134634; formula C9H19NO2S, charge 0; SMILES CSCCCCCC[C@H]([NH3+])C(=O)[O-]
- 2 x reduced [NADPH--hemoprotein reductase]: GENERIC:11964; reactive part FMNH2 (CHEBI:57618)
- 2 x O2 [dioxygen]: CHEBI:15379; formula O2, charge 0; SMILES O=O
Right side:
- (E)-7-(methylsulfanyl)heptanal oxime: CHEBI:134683; formula C8H17NOS, charge 0; SMILES CSCCCCCC/C=N/O
- CO2 [carbon dioxide]: CHEBI:16526; formula CO2, charge 0; SMILES O=C=O
- 2 x oxidized [NADPH--hemoprotein reductase]: GENERIC:11965; reactive part FMN (CHEBI:58210)
- 2 x H(+) [hydron]: CHEBI:15378; formula H, charge 1; SMILES [H+]
- 3 x H2O [water]: CHEBI:15377; formula H2O, charge 0; SMILES O
Reaction SMILES (left to right): CSCCCCCC[C@H]([NH3+])C(=O)[O-].CC1=C(C)C=C2C(=C1)NC1=C(NC(=O)NC1=O)N2C[C@H](O)[C@H](O)[C@H](O)COP(=O)([O-])[O-].CC1=C(C)C=C2C(=C1)NC1=C(NC(=O)NC1=O)N2C[C@H](O)[C@H](O)[C@H](O)COP(=O)([O-])[O-].O=O.O=O>>CSCCCCCC/C=N/O.CC1=C(C)C=C2C(=C1)/N=C1/C(=O)[N-]C(=O)N=C1N2C[C@H](O)[C@H](O)[C@H](O)COP(=O)([O-])[O-].CC1=C(C)C=C2C(=C1)/N=C1/C(=O)[N-]C(=O)N=C1N2C[C@H](O)[C@H](O)[C@H](O)COP(=O)([O-])[O-].O=C=O.[H]O[H].[H]O[H].[H]O[H].[H+].[H+]
Status: approved, chemically balanced.
Gene Ontology function: GO:0120526 homomethionine N-monooxygenase activity
Cross-references: KEGG R08673
Comment: Multi-step reaction: RHEA:25723 + RHEA:25727 + RHEA:25731
Specific form of: an L-polyhomomethionine + 2 reduced [NADPH--hemoprotein reductase] + 2 O2 = an (E)-omega-(methylsulfanyl)-alkanal oxime + 2 oxidized [NADPH--hemoprotein reductase] + CO2 + 3 H2O + 2 H(+) (RHEA:51972)

Literature: PMID:12609033, PMID:11133994
